Angiogenesis
Atlas of Inflammation Resolution. Organism: Homo sapiens.

Steps:
1. PPARD [nucleus] activates ANGPTL4 [endothelialcell]
2. ANGPTL4 [endothelialcell] activates angiogenesis [endothelialcell] (PMID 29389861)
3. ANGPTL4 [endothelialcell] activates ROS [endothelialcell] (PMID 29389861)
4. ANGPTL4 [endothelialcell] activates NRP1 [endothelialcell]
5. ANGPTL4 [endothelialcell] activates NRP2 [endothelialcell]
6. MAPK1 [endothelialcell] => MAPK1 {phosphorylated} [endothelialcell] (catalysed by ROS [endothelialcell], RAF [endothelialcell], FRS2 {phosphorylated} [endothelialcell], PP2CA [endothelialcell], PIP4P2 [endothelialcell]; PMID 16949073, 28505091)
7. ROS [endothelialcell] inhibits TFs (PPARG, LXR, RXR) [nucleus] (PMID 28505091)
8. ROS [endothelialcell] => MAPK8 [endothelialcell] (PMID 16949073)
9. ROS [endothelialcell] activates HIF1A [nucleus]
10. MAPK1 {phosphorylated} [endothelialcell] activates VEGFA [endothelialcell] (PMID 16949073)
11. MAPK1 {phosphorylated} [endothelialcell] => MAPK1 [endothelialcell] (catalysed by PP2CA [endothelialcell])
12. MAPK1 {phosphorylated} [endothelialcell] activates MAPK8 [endothelialcell] (PMID 4501559)
13. VEGFA [endothelialcell] activates angiogenesis [angiogenesis] (PMID 16910763)
14. VEGFA [endothelialcell] activates VEGFR2 [endothelialcell] (PMID 31034502)
15. VEGFA [endothelialcell] activates HMOX1 [endothelialcell]
16. VEGFR2 [endothelialcell] activates RAS [endothelialcell]
17. VEGFR2 [endothelialcell] activates PLCG1 [endothelialcell]
18. VEGFR2 [endothelialcell] activates PIK3CA [endothelialcell] (PMID 28505091)
19. RAS [endothelialcell] activates RAF [endothelialcell] (PMID 32680529)
20. RAF [endothelialcell] activates MAPK1 {phosphorylated} [endothelialcell] (PMID 32680529)
21. PLCG1 [endothelialcell] activates DAG1 [endothelialcell] (PMID 28505091)
22. DAG1 [endothelialcell] activates PKC [endothelialcell] (PMID 28505091)
23. PKC [endothelialcell] activates MAP2K2 [endothelialcell]
24. PKC [endothelialcell] activates MAP2K1 [endothelialcell]
25. MAP2K2 [endothelialcell] activates MAPK8 [endothelialcell]
26. MAPK8 [endothelialcell] => SP1 [nucleus] (PMID 16949073)
27. SP1 [nucleus] activates VEGFA [nucleus]
28. VEGFA [nucleus] => VEGFA [endothelialcell]
29. MAP2K1 [endothelialcell] activates MAPK8 [endothelialcell]
30. PIK3CA [endothelialcell] activates AKT [endothelialcell] (PMID 28505091)
31. PIK3CA [endothelialcell] activates RAC [endothelialcell] (PMID 28505091)
32. AKT [endothelialcell] activates TFs (PPARG, LXR, RXR) [nucleus] (PMID 26133261)
33. AKT [endothelialcell] activates HIF1A [nucleus] (PMID 16949073)
34. AKT [endothelialcell] inhibits BAD [endothelialcell] (PMID 10409766)
35. AKT [endothelialcell] activates NOS3 [endothelialcell] (PMID 19320971)
36. AKT [endothelialcell] inhibits CASP9 [endothelialcell]
37. AKT [endothelialcell] activates BIRC5 [endothelialcell]
38. TFs (PPARG, LXR, RXR) [nucleus] activates NOX [nucleus] (PMID 4501559, 26133261)
39. HIF1A [nucleus] activates VEGFA [nucleus] (PMID 16949073)
40. HIF1A [nucleus] activates ANGPTL4 [endothelialcell]
41. HIF1A [nucleus] inhibits RUNX1 [nucleus] (PMID 17684492)
42. RUNX1 [nucleus] activates VEGFA [nucleus]
43. RUNX1 [nucleus] activates MMP [nucleus]
44. RUNX1 [nucleus] activates MAPK8 [endothelialcell]
45. MMP [nucleus] activates angiogenesis [angiogenesis]
46. BAD [endothelialcell] activates apoptosis [endothelialcell] (PMID 10409766)
47. NOS3 [endothelialcell] activates VEGFA [endothelialcell]
48. NOS3 [endothelialcell] activates NO [endothelialcell]
49. NO [endothelialcell] activates AKT [endothelialcell]
50. CASP9 [endothelialcell] activates apoptosis [endothelialcell]
51. BIRC5 [endothelialcell] inhibits apoptosis [endothelialcell]
52. RAC [endothelialcell] activates NOX [endothelialcell] (PMID 28505091)
53. NOX [endothelialcell] activates ROS [endothelialcell] (PMID 16949073)
54. heme [angiogenesis] => biliverdin [endothelialcell] (catalysed by HMOX1 [endothelialcell])
55. biliverdin [endothelialcell] => bilirubin [endothelialcell] (catalysed by BLVRB [endothelialcell])
56. bilirubin [endothelialcell] activates ec proliferation [endothelialcell]
57. bilirubin [endothelialcell] inhibits ec apoptosis [endothelialcell]
58. bilirubin [endothelialcell] may activate AKT [endothelialcell]
59. NRP1 [endothelialcell] inhibits ANGPTL4 [endothelialcell]
60. NRP1 [endothelialcell] inhibits VEGFA [endothelialcell]
61. NRP1 [endothelialcell] activates ec permeability [angiogenesis]
62. NRP2 [endothelialcell] activates ec permeability [angiogenesis]
63. ANGPT2 [angiogenesis] inhibits ANGPT1 [angiogenesis] (PMID 31108880)
64. ANGPT1 [angiogenesis] activates TEK [endothelialcell] (PMID 31108880)
65. TEK [endothelialcell] activates AKT [endothelialcell] (PMID 31108880)
66. TEK [endothelialcell] activates CDH5 [endothelialcell]
67. TEK [endothelialcell] activates DOK2 [endothelialcell] (PMID 9764820)
68. TEK [endothelialcell] activates GRB2 [endothelialcell]
69. CDH5 [endothelialcell] inhibits ec permeability [angiogenesis]
70. DOK2 [endothelialcell] activates RAS [endothelialcell] (PMID 9764820)
71. DOK2 [endothelialcell] activates NCK1 [endothelialcell] (PMID 9764820)
72. NCK1 [endothelialcell] activates PAK1 [endothelialcell]
73. PAK1 [endothelialcell] may activate migration [endothelialcell]
74. GRB2 [endothelialcell] may activate RAS [endothelialcell]
75. GRB2 [endothelialcell] activates SOS1 [endothelialcell]
76. SOS1 [endothelialcell] activates RAF [endothelialcell]
77. ANGPTL1 [endothelialcell] inhibits VEGFA [endothelialcell] (PMID 29389861)
78. ANGPTL2 [endothelialcell] activates angiogenesis [endothelialcell] (PMID 29389861)
79. ANGPTL2 [endothelialcell] activates inflammation [endothelialcell] (PMID 29389861)
80. ANGPTL6 [endothelialcell] => angiogenesis [endothelialcell] (PMID 29389861)
81. ANGPTL7 [endothelialcell] activates ec proliferation [endothelialcell] (PMID 29389861)
82. ANGPTL7 [endothelialcell] activates collagen [endothelialcell] (PMID 29389861)
83. Anisomycin [endothelialcell] activates MAPK8 [endothelialcell]
84. COL22A1 [endothelialcell] may inhibit ec permeability [angiogenesis] (PMID 30541770)
85. COL22A1 [endothelialcell] may activate vascular stability [endothelialcell] (PMID 30541770)
86. Ca2+ [endothelialcell] activates NOS3 [endothelialcell] (PMID 23954998, 14710525)
87. D-Glucose [endothelialcell] activates MAPK8 [endothelialcell]
88. EPO [angiogenesis] activates EPOR [endothelialcell]
89. EPOR [endothelialcell] activates PIK3CA [endothelialcell]
90. FAK [endothelialcell] activates paxiliine [endothelialcell]
91. paxiliine [endothelialcell] activates migration [endothelialcell]
92. FGF2 [angiogenesis] activates FGFR1 [endothelialcell]
93. FRS2 [endothelialcell] => FRS2 {phosphorylated} [endothelialcell] (catalysed by FGFR1 [endothelialcell])
94. FGFR1 [endothelialcell] activates PLCG1 [endothelialcell]
95. FRS2 [endothelialcell] => FRS2 {ubiquitinated} [endothelialcell] (catalysed by FRS2 {phosphorylated} [endothelialcell])
96. FRS2 {phosphorylated} [endothelialcell] => FRS2 [endothelialcell]
97. FRS2 {phosphorylated} [endothelialcell] activates MAPK1 {phosphorylated} [endothelialcell] (PMID 32680529)
98. GATA4 [nucleus] activates VEGFA [nucleus] (PMID 17975667)
99. IL1B [endothelialcell] activates MAPK [endothelialcell]
100. MAPK [endothelialcell] activates RUNX1 [endothelialcell]
101. RUNX1 [endothelialcell] => RUNX1 [nucleus] (transport)
102. IL6 [angiogenesis] activates IL6R [endothelialcell] (PMID 15934843)
103. IL6R [endothelialcell] activates RAF [endothelialcell] (PMID 9620640)
104. IL6R [endothelialcell] activates JAK [endothelialcell] (PMID 9620640)
105. INPP4A [endothelialcell] activates RAF [endothelialcell] (PMID 32680529)
106. Insulin [endothelialcell] activates AKT [endothelialcell] (PMID 16949073)
107. Insulin [endothelialcell] inhibits ANGPTL4 [endothelialcell] (PMID 29389861)
108. NDRG1 [endothelialcell] activates IL1A [angiogenesis] (PMID 31293586)
109. IL1A [angiogenesis] activates IL1R1 [endothelialcell] (PMID 31293586)
110. IL1R1 [endothelialcell] activates MAPK8 [endothelialcell] (PMID 31293586)
111. PIP3 [endothelialcell] activates RAC [endothelialcell] (PMID 12123595)
112. PIP4P2 [endothelialcell] activates MAPK1 {phosphorylated} [endothelialcell] (PMID 32680529)
113. PTGES2 [endothelialcell] activates PTGER1 [endothelialcell] (PMID 29389861)
114. PTGER1 [endothelialcell] activates ANGPTL4 [endothelialcell] (PMID 29389861)
115. PTP [endothelialcell] inhibits VEGFR2 [endothelialcell] (PMID 28505091)
116. PTPRB [endothelialcell] activates TEK [endothelialcell] (PMID 31108880)
117. RASA1 [endothelialcell] => RAS [endothelialcell] (PMID 23443682)
118. ROS [angiogenesis] => ROS [endothelialcell] (transport)
119. SNP [endothelialcell] inhibits VEGFA [endothelialcell]
120. SNP [endothelialcell] activates NOS3 [endothelialcell]
121. TGFB1 [endothelialcell] activates ALK1 [endothelialcell] (PMID 31034502)
122. ALK1 [endothelialcell] activates SMAD [endothelialcell] (PMID 31034502)
123. SMAD [endothelialcell] activates PIGF [endothelialcell] (PMID 31034502)
124. PIGF [endothelialcell] activates VEGFR2 [endothelialcell] (PMID 31034502)
125. TNF [angiogenesis] activates TNFRSF1A [endothelialcell]
126. TNFRSF1A [endothelialcell] activates MAPK8 [endothelialcell]
127. VEGF stimulators [endothelialcell] activates VEGFA [endothelialcell]
128. VEGFA [angiogenesis] activates VEGFR2 [endothelialcell] (PMID 28505091)
129. PDGF [angiogenesis] activates PDGFR (PDGFRB, PDGFRA) [endothelialcell] (PMID 27713269)
130. PDGFR (PDGFRB, PDGFRA) [endothelialcell] activates SHC1 [endothelialcell] (PMID 27713269)
131. PDGFR (PDGFRB, PDGFRA) [endothelialcell] activates PIK3CA [endothelialcell] (PMID 27713269)
132. PDGFR (PDGFRB, PDGFRA) [endothelialcell] activates JAK [endothelialcell] (PMID 27713269)
133. SHC1 [endothelialcell] activates GRB2 [endothelialcell]
134. LRP5 [endothelialcell] activates FZD [endothelialcell] (PMID 23209147)
135. FZD [endothelialcell] activates dashvilled [endothelialcell] (PMID 23209147)
136. dashvilled [endothelialcell] inhibits AXIN1 [endothelialcell] (PMID 23209147)
137. dashvilled [endothelialcell] inhibits AXIN2 [endothelialcell] (PMID 23209147)
138. dashvilled [endothelialcell] inhibits APC [endothelialcell] (PMID 23209147)
139. dashvilled [endothelialcell] inhibits APC2 [endothelialcell] (PMID 23209147)
140. AXIN1 [endothelialcell] activates CTNNB1 [endothelialcell] (PMID 23209147)
141. CTNNB1 [endothelialcell] activates TCF7 [endothelialcell] (PMID 23209147)
142. TCF7 [endothelialcell] may activate WNT [angiogenesis] (PMID 23209147)
143. TCF7 [endothelialcell] may activate ec proliferation [endothelialcell] (PMID 23209147)
144. WNT [angiogenesis] activates FZD [endothelialcell] (PMID 23209147)
145. AXIN2 [endothelialcell] activates CTNNB1 [endothelialcell] (PMID 23209147)
146. APC [endothelialcell] activates CTNNB1 [endothelialcell] (PMID 23209147)
147. APC2 [endothelialcell] activates CTNNB1 [endothelialcell] (PMID 23209147)
148. LRP6 [endothelialcell] activates FZD [endothelialcell] (PMID 23209147)
149. GSK3B [endothelialcell] activates CTNNB1 [endothelialcell] (PMID 23209147)
150. EPH [angiogenesis] activates EPHR [endothelialcell]
151. EPHR [endothelialcell] activates RAS [endothelialcell]
152. EPHR [endothelialcell] activates JAK [endothelialcell]
153. EPHR [endothelialcell] activates PIK3CA [endothelialcell]

Genes: PPARD, PPARG, HIF1A, AKT1, ANGPT2, ANGPTL1, ANGPTL2, ANGPTL4, ANGPTL6, ANGPTL7, BAD, BLVRB, CDH5, COL22A1, DAG1, DOK2, EPO, FGF2, FRS2, GATA4, GRB2, HMOX1, IL1A, IL1B, IL1R1, IL6, INPP4A, MAP2K1, MAP2K2, MAPK1, MAPK8, NCK1, NDRG1, NOS3, NRP1, NRP2, PAK1, PIGF, PIK3CA, PIP4P2, PRRT2, PLCG1, PTGER1, PTGES2, PTPRB, ZHX2, RASA1, RUNX1, SP1, TGFB1, TNF, TNFRSF1A, VEGFA, CASP9, BIRC5, SHC1, SOS1, LRP5, LRP6, AXIN1, AXIN2, APC, APC2, GSK3B, CTNNB1, TCF7, EPHA1, ANGPT1

Small molecules and drugs: Anisomycin, Ca2+, D-Glucose, Insulin, NO, PIP3, ROS, SNP, bilirubin, biliverdin, collagen, heme, paxiliine

Outcomes and processes: angiogenesis, apoptosis, migration, ec apoptosis, ec proliferation, ec permeability, inflammation, vascular stability